MNXR114804: 3-vinylbacteriochlorophyllide d 3(1)-hydratase

Reaction: 8-Ethyl-12-methylbacteriochlorophyllide d (MNXM166699) = H(+) (MNXM1) + 8-ethyl-12-methyl-3-vinylbacteriochlorophyllide d (MNXM726001) + H2O (WATER)
Mass and charge balanced.
Compounds:
- 8-Ethyl-12-methylbacteriochlorophyllide d (MNXM166699; chebi:176951), C33H34MgN4O4, charge 0, SMILES CCC1=C(C)/C2=C/C3=C(C(C)O)C(C)=C(/C=C4\N=C(C5=C6[N-]/C(=C\C1=N2)C(C)=C6C(=O)C5)[C@@H](CCC(=O)O)[C@@H]4C)[N-]3.[Mg+2]
- H(+) (MNXM1; mnx:PROTON), H, charge 1, SMILES [H+]
- 8-ethyl-12-methyl-3-vinylbacteriochlorophyllide d (MNXM726001; chebi:90963), C33H31MgN4O3, charge -1, SMILES C=CC1=C(C)C2=CC3=[N+]4C(=C5CC(=O)C6=C5N5C(=C6C)C=C6C(CC)=C(C)C7=[N+]6[Mg-2]54N2C1=C7)[C@@H](CCC(=O)[O-])[C@@H]3C
- H2O (WATER; mnx:WATER), H2O, charge 0, SMILES [H]O[H]
EC numbers: 4.2.1.169 (3-vinylbacteriochlorophyllide d 3(1)-hydratase)

The same reaction in each source database:
- KEGG R11510: 8-Ethyl-12-methyl-3-vinylbacteriochlorophyllide d + H2O <=> 8-Ethyl-12-methylbacteriochlorophyllide d
